Pathway figure: NMNATs, Evolutionarily Conserved Neuronal Maintenance Factors
Paper: NMNATs, Evolutionarily Conserved Neuronal Maintenance Factors. Yousuf O. Ali, et al. Trends Neurosci. ;36(11):10.1016/j.tins.2013.07.002. PMC3857727, F3
Automatic matches of the figure's words to Drosophila melanogaster gene names (unchecked): Hsf, Nmnat, ac, Akt, tau
Automatic matches of the figure's words to Homo sapiens gene names (unchecked): FKBP5, MICE, GSK3B, NMNAT2
Automatic matches of the figure's words to Mus musculus gene names (unchecked): Fkbp5, ac, Gsk3b, Nmnat2

Caption: Under normal conditions, an appropriate level of nmnat transcription is maintained. In Drosophila, there is one NMNAT gene, under the regulation of stress transcription factor HSF. During acute stress conditions, NMNAT is upregulated by direct binding of HSF to a HSE present in its promoter. In mice, NMNAT2 is involved in neuronal maintenance and its transcription is regulated by CREB. CREB can be activated by a variety of signaling cascades including activation through the AC–cAMP-PKA pathway and direct phosphorylation via activity-dependent increase in CaMKIV. AC activity can be triggered by calcium influx through NMDAR or voltage-gated calcium channels upon depolarization. However, in tauopathy, toxic Tau species (phosphorylated Tau oligomers) reduce synaptic NMDAR function, which could account for a reduction in pCREB levels. Alternatively, AKT activity and pGSK3 levels have also been shown to affect pCREB levels and these signaling cascades are disrupted in tauopathies. Abbreviations: AC, adenylyl cyclase; AKT, serine/threonine protein kinase AKT; CaMKIV, Ca2+/calmodulin-dependent protein kinase IV; cAMP, cyclic adenosine monophosphate; CRE, cAMP response element; CREB, cAMP response element-binding protein; FKBP5, FK506 binding protein 5; GSK3β, glycogen synthase kinase 3β; HSE, heat shock element; HSF, heat shock factor; HSP, heat shock proteins; NMDAR, N-methyl-D-aspartate receptor; PKA, protein kinase A.
